Ortholog: hepatocyte growth factor
KEGG ortholog K05460
Symbol: HGF

## Pathways
- EGFR tyrosine kinase inhibitor resistance (map01521)
- MAPK signaling pathway (map04010)
- Ras signaling pathway (map04014)
- Rap1 signaling pathway (map04015)
- Calcium signaling pathway (map04020)
- PI3K-Akt signaling pathway (map04151)
- Focal adhesion (map04510)
- Integrin signaling (map04518)
- Malaria (map05144)
- Pathways in cancer (map05200)
- Proteoglycans in cancer (map05205)
- Chemical carcinogenesis - reactive oxygen species (map05208)
- Renal cell carcinoma (map05211)
- Melanoma (map05218)
- Non-small cell lung cancer (map05223)
- Hepatocellular carcinoma (map05225)
- Gastric cancer (map05226)

## Diseases
- Hepatocellular carcinoma (H00048)
- Deafness, autosomal recessive (H00605)

## Functional classification
- KEGG Orthology (KO) > Brite Hierarchies > Protein families: signaling and cellular processes > Cytokines and neuropeptides
- KEGG Orthology (KO) > Brite Hierarchies > Protein families: signaling and cellular processes > Glycosaminoglycan binding proteins
- Cytokines and neuropeptides > Cytokines > Growth factors (RTK binding)
- Glycosaminoglycan binding proteins > Heparan sulfate / Heparin > Growth factors/receptors

## Genes in model organisms
- Homo sapiens (human): HGF
- Mus musculus (house mouse): Hgf
- Rattus norvegicus (rat): Hgf
- Danio rerio (zebrafish): hgfb, hgfa

## Cross-references
- GO: 0005171

## References
- Miyazawa K et al. Molecular cloning and sequence analysis of cDNA for human hepatocyte growth factor. Biochem Biophys Res Commun 163:967-73 (1989) PMID:2528952
